Type: complex
Organism: Homo sapiens

Curated causal relations that act on it:
1. ECM (stimulus) up-regulates [this complex].
  Evidence (PMID 30889378; Homo sapiens): Upon binding to the extracellular matrix (ECM), the integrins organize the cytoskeleton and activate intracellular signaling, regulating complex cellular behaviors, including survival, proliferation, migration, and various cell fate transitions
2. TGFBI (Transforming growth factor-beta-induced protein ig-h3) up-regulates the activity of [this complex].
  Evidence (PMID 25786978; Mus musculus, endothelial progenitor cell): First, EPCs incorporated into the neovascular region recognize the TGFBIp secreted by cells in the environment via binding to integrins a4 and a5. Second, binding of TGFBIp to integrins in EPCs induces phosphorylation of intracellular signaling molecules in a pathway necessary for TGFBIp-mediated angiogenic activity of EPCs. In addition, binding of TGFBIp to integrins activates the NF-kappaB signaling pathway that induces expression of DLL1 and JAG1 in EPCs.
3. ACAN (Aggrecan core protein) up-regulates the activity of [this complex] by binding.
  Evidence (PMID 16051604; Homo sapiens, chondrocyte cell line): Cartilage Oligomeric Matrix Protein/Thrombospondin 5 Supports Chondrocyte Attachment through Interaction with Integrins We show that COMP/TSP5 can support chondrocyte attachment and that the RGD sequence in COMP/TSP5 and the integrin receptors alpha5beta1 and alphaVbeta3 on the chondrocytes are involved in mediating this attachment. The interactions of COMP/TSP5 with the integrins are dependent on COMP/TSP5 conformation.
4. CCN2 (CCN family member 2) up-regulates the activity of [this complex] by binding.
  Evidence (PMID 32928643; Homo sapiens): CTGF is highly expressed in PDAC tissues, especially in tumor stroma (as shown by immunohistochemistry, CTGF: brown stain). The tumor cell-secreted CTGF promotes pancreatic stellate cell (PSC) proliferation, adhesion, and migration via integrin α5β1, leading to extracellular matrix (ECM) deposition.Pancreatic cancer cells secrete high levels of CTGF that binds to integrin α5β1, promoting PSC proliferation, adhesion, and migration
5. COL18A1 (Collagen alpha-1(XVIII) chain) up-regulates [this complex] by binding.
  Evidence (PMID 12682293; Homo sapiens): The activity of human endostatin is mediated by alpha 5 beta 1 integrin.
6. FN1 (Fibronectin) up-regulates the activity of [this complex] by binding.
  Evidence (PMID 12123670; Homo sapiens, K-562 cell): We have developed a cell-free assay for binding of solubilized beta1 integrins to their physiologically relevant ligands using an electrochemiluminescent detection method Binding was clearly optimal for the presumed physiological ligands, i.e., collagen IV for a1b1, collagen I for a2b1, VCAM-Ig for a4b1, fibronectin (the 120-kDa cell attachment fragment was used) for a5b1, and laminin for a6b1.
7. Kindlin (protein family: FERMT3, FERMT2, FERMT1) up-regulates the activity of [this complex] by binding.
  Evidence (PMID 29544897; Homo sapiens): Kindlins bind with β-integrin cytoplasmic tails and execute broad biological functions including directed cell migration, proliferation, differentiation and survival.
8. TLN1 (Talin-1) up-regulates the activity of [this complex] by binding.
  Evidence (PMID 19118207; Mus musculus, blood platelet): Over the past 10 years, the binding of talin to the cytoplasmic tail of integrin-β subunits has been established to have a key role in integrin activation. Binding of the phosphotyrosinebinding (PTB)-domain-like subdomain of the protein 4.1, ezrin, radixin, moesin (FERM) domain of talin to the conserved WxxxNP(I/L)Y motif of the β-integrin tail permits additional weaker interactions between talin and the membrane-proximal region of the tail that trigger integrin activation, probably through the disruption of inhibitory interactions between α- and β-subunit cytoplasmic tails.
9. HOXD3 (Homeobox protein Hox-D3) increases the expression of [this complex] by transcriptional regulation.
  Evidence (PMID 14610084; Homo sapiens, HMEC-1 cell): The homeobox transcription factor Hox D3 promotes integrin alpha5beta1 expression and function during angiogenesis.
10. a7/b1 integrin (complex: ITGB1, ITGA7) down-regulates the activity of [this complex] (indirect).
  Evidence (PMID 9925758): These data indicate that alpha7 expression leads to the functional down regulation of alpha5beta1 integrin by decreasing ligand binding affinity and surface expression. In conclusion, the data reported establish the existence of a negative cooperativity between alpha7 and alpha5 integrins that may be important in determining functional regulation of integrins during myogenic differentiation.
11. DOK1 (Docking protein 1) down-regulates the activity of [this complex] by binding.
  Evidence (PMID 19118207; Homo sapiens): Integrins also bind to many PTBdomain-containing proteins (Calderwood et al., 2003) – including Dok1 and integrincytoplasmic-domain-associated protein 1 (ICAP1) – and these can compete with talin for binding to integrin and so can impair activation
12. ITGB1BP1 (Integrin beta-1-binding protein 1) down-regulates the activity of [this complex] by binding.
  Evidence (PMID 19118207; Homo sapiens): Integrins also bind to many PTBdomain-containing proteins (Calderwood et al., 2003) – including Dok1 and integrincytoplasmic-domain-associated protein 1 (ICAP1) – and these can compete with talin for binding to integrin and so can impair activation
13. NEU1 (Sialidase-1) down-regulates the activity of [this complex] by binding.
  Evidence (PMID 32164705; Homo sapiens, YTS-1 cell): NEU1 disrupts FN/ α5β1 interaction. taken together, strongly indicate that overexpressed NEU1 inhibits the Akt pathway by disrupting FN-integrin α5β1 interaction.
14. ITGA5 (Integrin alpha-5) is a component of [this complex].
  Evidence (PMID 16988024): Integrins are one of the major families of cell adhesion receptors (Humphries, 2000; Hynes, 2002). All integrins are non-covalently-linked, heterodimeric molecules containing an α and a β subunit. Both subunits are type I transmembrane proteins, containing large extracellular domains and mostly short cytoplasmic domains (Springer and Wang, 2004; Arnaout et al., 2005). Mammalian genomes contain 18 α subunit and 8 β subunit genes, and to date 24 different α,β combinations have been identified at the protein level. Although some subunits only appear in a single heterodimer, twelve integrins contain the β1 subunit, and five contain αV.
15. ITGB1 (Integrin beta-1) is a component of [this complex].
  Evidence (PMID 16988024): Integrins are one of the major families of cell adhesion receptors (Humphries, 2000; Hynes, 2002). All integrins are non-covalently-linked, heterodimeric molecules containing an α and a β subunit. Both subunits are type I transmembrane proteins, containing large extracellular domains and mostly short cytoplasmic domains (Springer and Wang, 2004; Arnaout et al., 2005). Mammalian genomes contain 18 α subunit and 8 β subunit genes, and to date 24 different α,β combinations have been identified at the protein level. Although some subunits only appear in a single heterodimer, twelve integrins contain the β1 subunit, and five contain αV.

Regulated entity: A5/b1 integrin
Identifier: SIGNOR-C163
Members: ITGB1, ITGA5